Mapt: innate immunity interactions
Curated in InnateDB. Organism: Mus musculus.

- ELAVL4 interacts with Mapt (physical association; Mapt rna). pull down, epithelial cell, teratocarcinoma cell line, PMID 15086518
- Elavl4 interacts with Mapt (physical association; Mapt rna). coimmunoprecipitation, epithelial cell, teratocarcinoma cell line, PMID 15086518
- G3bp1 interacts with Mapt (physical association; Mapt rna). coimmunoprecipitation, epithelial cell, teratocarcinoma cell line, PMID 15086518